Glycerol degradation via glycerol kinase pathway in Listeria monocytogenes serotype 4b (strain CLIP80459)

Class: Polyol metabolism

Sub-pathway: sn-glycerol 3-phosphate from glycerol
Step 1 of 1: Glycerol kinase, gene glpK (Lm4b_01548), UniProt C1KVI5, EC 2.7.1.30
  glycerol + ATP = sn-glycerol 3-phosphate + ADP + H(+) [RHEA:21644]
  Regulation: Activated by phosphorylation and inhibited by fructose 1,6-bisphosphate (FBP).
  Evidence for the pathway: by sequence model
